Pathway: protoporphyrin-IX biosynthesis
Organism: Shigella flexneri

Class: Porphyrin-containing compound metabolism

Sub-pathway: 5-aminolevulinate from L-glutamyl-tRNA(Glu)
Step 1 of 2: Glutamyl-tRNA reductase, gene hemA (SF1213), UniProt Q83RP1, EC 1.2.1.70
  (S)-4-amino-5-oxopentanoate + tRNA(Glu) + NADP(+) = L-glutamyl-tRNA(Glu) + NADPH + H(+) [RHEA:12344]
  Evidence for the pathway: by sequence model
Step 2 of 2: Glutamate-1-semialdehyde 2,1-aminomutase, gene hemL (SF0146), UniProt Q821C1, EC 5.4.3.8
  (S)-4-amino-5-oxopentanoate = 5-aminolevulinate [RHEA:14265]
  Cofactors: pyridoxal 5'-phosphate
  Location: Cytoplasm
  Evidence for the pathway: by sequence model

Sub-pathway: coproporphyrinogen-III from 5-aminolevulinate
Step 1 of 4: Delta-aminolevulinic acid dehydratase, gene hemB (SF0249), UniProt P0ACB3, EC 4.2.1.24
  2 5-aminolevulinate = porphobilinogen + 2 H2O + H(+) [RHEA:24064]
  Cofactors: Zn(2+)
  Regulation: Allosteric enzyme. Stimulated by magnesium ions (By similarity).
Step 2 of 4: Porphobilinogen deaminase, gene hemC (SF3877), UniProt Q83PH4, EC 2.5.1.61
  4 porphobilinogen + H2O = hydroxymethylbilane + 4 NH4(+) [RHEA:13185]
  Cofactors: dipyrromethane
  Function: Tetrapolymerization of the monopyrrole PBG into the hydroxymethylbilane pre-uroporphyrinogen in several discrete steps.
  Evidence for the pathway: by sequence model
Step 4 of 4: Uroporphyrinogen decarboxylase, gene hemE (SF4069), UniProt Q83PB7, EC 4.1.1.37
  uroporphyrinogen III + 4 H(+) = coproporphyrinogen III + 4 CO2 [RHEA:19865]
  Location: Cytoplasm
  Evidence for the pathway: by sequence model

Sub-pathway: protoporphyrinogen-IX from coproporphyrinogen-III (O2 route)
Step 1 of 1: Oxygen-dependent coproporphyrinogen-III oxidase, gene hemF (SF2489), UniProt Q83QN1, EC 1.3.3.3
  coproporphyrinogen III + O2 + 2 H(+) = protoporphyrinogen IX + 2 CO2 + 2 H2O [RHEA:18257]
  Cofactors: a divalent metal cation
  Location: Cytoplasm
  Function: Involved in the heme biosynthesis. Catalyzes the aerobic oxidative decarboxylation of propionate groups of rings A and B of coproporphyrinogen-III to yield the vinyl groups in protoporphyrinogen-IX.
  Evidence for the pathway: by sequence model
